serpin E3
KEGG ortholog K23429
Symbol: SERPINE3

[Functional classification]
  KEGG Orthology (KO) > Brite Hierarchies > Protein families: metabolism > Peptidases and inhibitors
  Peptidases and inhibitors > Peptidase inhibitors > Family I4: serpin family

[Genes in model organisms]
  Homo sapiens (human): SERPINE3
  Mus musculus (house mouse): Serpine3
  Rattus norvegicus (rat): Serpine3
  Danio rerio (zebrafish): serpine3

[Cross-references]
  GO: 0004867

[References]
  Dogra D et al. Opposite effects of Activin type 2 receptor ligands on cardiomyocyte proliferation during development and repair. Nat Commun 8:1902 (2017) PMID:29196619
